Ecoli-GEM: Cofactor and Prosthetic Group Biosynthesis (part 2 of 2)
Organism: Escherichia coli str. K-12 substr. MG1655
220 reactions and 183 genes.

- 4-Amino-2-methyl-5-phosphomethylpyrimidine + ATP => 2-Methyl-4-amino-5-hydroxymethylpyrimidine diphosphate + ADP in the cytosol. Phosphomethylpyrimidine kinase (EC 2.7.4.7), encoded by thiD.
- 2-Methyl-4-amino-5-hydroxymethylpyrimidine diphosphate + H2O => 4-Amino-2-methyl-5-phosphomethylpyrimidine + H+ + Phosphate in the cytosol. 2-Methyl-4-amino-5-hydroxymethylpyrimidine diphosphatase, encoded by cof or nudJ.
- L-Aspartate + H+ => Beta-Alanine + CO2 in the cytosol. Aspartate 1-decarboxylase (EC 4.1.1.15, 4.1.1.11), encoded by panD.
- Beta-Alanine + ATP + (R)-Pantoate => AMP + H+ + (R)-Pantothenate + Diphosphate in the cytosol. Pantothenate synthase (EC 6.3.2.1), encoded by panC.
- ATP + (R)-Pantothenate => D-4'-Phosphopantothenate + ADP + H+ in the cytosol. Pantothenate kinase (EC 2.7.1.33), encoded by coaA.
- D-4'-Phosphopantothenate + CTP + L-Cysteine => N-((R)-4-Phosphopantothenoyl)-L-cysteine + CMP + H+ + Diphosphate in the cytosol. Phosphopantothenate-cysteine ligase (EC 6.3.2.5), encoded by dfp.
- N-((R)-4-Phosphopantothenoyl)-L-cysteine + H+ => CO2 + Pantetheine 4'-phosphate in the cytosol. Phosphopantothenoylcysteine decarboxylase (EC 4.1.1.36), encoded by dfp.
- ATP + H+ + Pantetheine 4'-phosphate => Dephospho-CoA + Diphosphate in the cytosol. Pantetheine-phosphate adenylyltransferase (EC 2.7.7.3), encoded by coaD.
- ATP + Dephospho-CoA => ADP + Coenzyme A + H+ in the cytosol. Dephospho-CoA kinase (EC 2.7.1.24), encoded by coaE.
- ATP + Dephospho-CoA => 2'-(5''-triphosphoribosyl)-3'-dephospho-CoA + Adenine in the cytosol. Triphosphoribosyl-dephospho-CoA synthase (EC 2.4.2.52), encoded by citG.
- L-Aspartate + Ubiquinone-8 => H+ + Iminoaspartate + Ubiquinol-8 in the cytosol. L-aspartate oxidase, encoded by nadB.
- Dihydroxyacetone phosphate + Iminoaspartate => 2 H2O + Phosphate + Quinolinate in the cytosol. Quinolinate synthase (EC 2.5.1.72), encoded by nadA.
- 2 H+ + 5-Phospho-alpha-D-ribose 1-diphosphate + Quinolinate => CO2 + Nicotinate D-ribonucleotide + Diphosphate in the cytosol. Nicotinate-nucleotide diphosphorylase (carboxylating) (EC 2.4.2.19), encoded by nadC.
- 5,6-Dimethylbenzimidazole + Nicotinate D-ribonucleotide => N1-(5-Phospho-alpha-D-ribosyl)-5,6-dimethylbenzimidazole + H+ + Nicotinate in the cytosol. Nicotinate-nucleotide dimethylbenzimidazole phosphoribosyltransferase (EC 2.4.2.21), encoded by cobT.
- N1-(5-Phospho-alpha-D-ribosyl)-5,6-dimethylbenzimidazole + H2O => Phosphate + N1-(alpha-D-ribosyl)-5,6-dimethylbenzimidazole in the cytosol. Alpha-ribazole 5-phosphate phosphatase (EC 3.1.3.73), encoded by cobC.
- Adenosine-GDP-cobinamide + N1-(alpha-D-ribosyl)-5,6-dimethylbenzimidazole => Adenosylcobalamin + GMP + H+ in the cytosol. Adenosylcobalamin 5'-phosphate synthase (EC 2.7.8.26), encoded by cobS.
- ATP + Cob(I)alamin + H+ <=> Adenosylcobalamin + Inorganic triphosphate in the cytosol. Cob(I)alamin adenosyltransferase (EC 2.5.1.17), encoded by btuR.
- ATP + Cobinamide + H+ <=> Adenosyl cobinamide + Inorganic triphosphate in the cytosol. Cobinamide adenyltransferase (EC 2.5.1.17), encoded by btuR.
- Adenosyl cobinamide + ATP => Adenosyl cobinamide phosphate + ADP + H+ in the cytosol. Adenosyl cobinamide kinase (EC 2.7.1.156), encoded by cobU.
- Adenosyl cobinamide phosphate + GTP + H+ => Adenosine-GDP-cobinamide + Diphosphate in the cytosol. Adenosyl cobinamide phosphate guanyltransferase (EC 2.7.7.62), encoded by cobU.
- ATP + H2O + Nicotinate + 5-Phospho-alpha-D-ribose 1-diphosphate => ADP + Nicotinate D-ribonucleotide + Phosphate + Diphosphate in the cytosol. Nicotinic acid mononucleotide pyrophosphorylase (EC 6.3.4.21), encoded by pncB.
- L-Aspartate + Menaquinone 8 => H+ + Iminoaspartate + Menaquinol 8 in the cytosol. L-aspartate oxidase, encoded by nadB.
- L-Aspartate + Fumarate => H+ + Iminoaspartate + Succinate in the cytosol. L-aspartate oxidase (EC 1.5.99), encoded by nadB.
- L-Aspartate + O2 => Hydrogen peroxide + H+ + Iminoaspartate in the cytosol. L-aspartate oxidase (EC 1.4.3.16), encoded by nadB.
- D-biotin d-sulfoxide + H+ + Nicotinamide adenine dinucleotide - reduced => Biotin + H2O + Nicotinamide adenine dinucleotide in the cytosol. Biotin sulfoxide reductase, encoded by bisC.
- D-biotin d-sulfoxide + H+ + Nicotinamide adenine dinucleotide phosphate - reduced => Biotin + H2O + Nicotinamide adenine dinucleotide phosphate in the cytosol. Biotin sulfoxide reductase (EC 1.-.-.-), encoded by bisC.
- Chorismate => 4-Hydroxybenzoate + Pyruvate in the cytosol. Chorismate pyruvate lyase (EC 4.1.3.40), encoded by ubiC or pabC.
- GTP + H2O => Cyclic pyranopterin monophosphate + Diphosphate in the cytosol. Cyclic pyranopterin monophosphate synthase (EC 4.1.99.18), encoded by moaC and moaA.
- S-Adenosyl-L-methionine + Prephenate => Carboxy-S-adenosyl-L-methionine + H2O + Phenylpyruvate in the cytosol. Carboxy-S-adenosyl-L-methionine synthase, encoded by cmoA.
- D-Ribulose 5-phosphate => 3,4-dihydroxy-2-butanone 4-phosphate + Formate + H+ in the cytosol. 3,4-Dihydroxy-2-butanone-4-phosphate synthase (EC 4.1.99.12), encoded by ribB.
- 4-(1-D-Ribitylamino)-5-aminouracil + 3,4-dihydroxy-2-butanone 4-phosphate => 6,7-Dimethyl-8-(1-D-ribityl)lumazine + 2 H2O + Phosphate in the cytosol. Riboflavin synthase (EC 2.5.1.9, 2.5.1.78), encoded by ribE.
- 2 6,7-Dimethyl-8-(1-D-ribityl)lumazine => 4-(1-D-Ribitylamino)-5-aminouracil + Riboflavin in the cytosol. Riboflavin synthase (EC 2.5.1.9), encoded by ribC.
- H+ + Nicotinamide adenine dinucleotide phosphate - reduced + Riboflavin => Nicotinamide adenine dinucleotide phosphate + Reduced riboflavin in the cytosol. Flavin reductase (EC 1.5.1.41, 1.5.1.30), encoded by fre or (cysJ and cysI).
- H+ + Nicotinamide adenine dinucleotide - reduced + Riboflavin => Nicotinamide adenine dinucleotide + Reduced riboflavin in the cytosol. Flavin reductase (NAD) (EC 1.5.1.41, 1.5.1.36), encoded by fre.
- ATP + Riboflavin => ADP + FMN + H+ in the cytosol. Riboflavin kinase (EC 2.7.1.26), encoded by ribF.
- FMN + H2O => Phosphate + Riboflavin in the cytosol. Acid phosphatase (FMN) (EC 3.1.3.102, 3.1.3.2), encoded by yigB or cof or ybjI.
- ATP + FMN + H+ => Flavin adenine dinucleotide oxidized + Diphosphate in the cytosol. FMN adenylyltransferase (EC 2.7.7.2), encoded by ribF.
- FMN + H+ + Nicotinamide adenine dinucleotide - reduced => Reduced FMN + Nicotinamide adenine dinucleotide in the cytosol. FMN reductase (EC 1.5.1.41, 1.5.1.42, 1.5.1.36, 1.5.1.39, 1.5.1.-), encoded by ssuE or fre.
- FMN + H+ + Nicotinamide adenine dinucleotide phosphate - reduced => Reduced FMN + Nicotinamide adenine dinucleotide phosphate in the cytosol. FMN reductase (EC 1.5.1.38, 1.5.1.39, 1.5.1.-), encoded by ssuE or fre or cysJ.
- 2,3-dihydroxybenzoylserine + H2O => 2,3-Dihydroxybenzoate + L-Serine in the cytosol. 2,3-dihydroxybenzoylserine hydrolase, no gene assigned.
- 2,3-Dihydro-2,3-dihydroxybenzoate + Nicotinamide adenine dinucleotide <=> 2,3-Dihydroxybenzoate + H+ + Nicotinamide adenine dinucleotide - reduced in the cytosol. 2,3-dihydro-2,3-dihydroxybenzoate dehydrogenase (EC 1.3.1.28), encoded by entA.
- 2,3-Dihydroxybenzoate + ATP + H+ => (2,3-Dihydroxybenzoyl)adenylate + Diphosphate in the cytosol. 2,3-dihydroxybenzoate adenylate synthase (EC 2.7.7.58), encoded by entE.
- 3 (2,3-Dihydroxybenzoyl)adenylate + 3 L-seryl-AMP => 6 AMP + Enterochelin + 9 H+ in the cytosol. Enterochelin synthase, encoded by entD.
- ATP + H+ + L-Serine <=> Diphosphate + L-seryl-AMP in the cytosol. (L-seryl)adenylate synthase, encoded by entF.
- ATP + 1-deoxy-D-xylulose => ADP + 1-deoxy-D-xylulose 5-phosphate + H+ in the cytosol. 1-Deoxy-D-xylulose kinase (EC 2.7.1), encoded by xylB.
- D-Erythrose 4-phosphate + H2O + Nicotinamide adenine dinucleotide <=> 4-Phospho-D-erythronate + 2 H+ + Nicotinamide adenine dinucleotide - reduced in the cytosol. Erythrose 4-phosphate dehydrogenase (EC 1.2.1.72), encoded by epd or gapA.
- 4-Phospho-D-erythronate + Nicotinamide adenine dinucleotide <=> H+ + Nicotinamide adenine dinucleotide - reduced + 2-Oxo-3-hydroxy-4-phosphobutanoate in the cytosol. Erythronate 4-phosphate (4per) dehydrogenase (EC 1.1.1.290), encoded by pdxB.
- Flavin adenine dinucleotide oxidized + H+ + Nicotinamide adenine dinucleotide - reduced => Flavin adenine dinucleotide reduced + Nicotinamide adenine dinucleotide in the cytosol. FAD reductase (EC 1.5.1.37, 1.5.1.36, 1.5.1.45), encoded by fre.
- Flavin adenine dinucleotide oxidized + H+ + Nicotinamide adenine dinucleotide phosphate - reduced => Flavin adenine dinucleotide reduced + Nicotinamide adenine dinucleotide phosphate in the cytosol. FAD reductase (EC 1.5.1.45, 1.5.1.30), encoded by cysJ.
- ATP + GDP => AMP + H+ + Guanosine 3',5'-bis(diphosphate) in the cytosol. GDP diphosphokinase (EC 2.7.6.5), encoded by relA or spoT.
- H2O + Guanosine 3',5'-bis(diphosphate) => GDP + Diphosphate in the cytosol. Guanosine-3',5'-bis(diphosphate) 3'-diphosphatase (EC 3.1.7.2), encoded by spoT.
- L-Glutamyl-tRNA(Glu) + H+ + Nicotinamide adenine dinucleotide phosphate - reduced => L-Glutamate 1-semialdehyde + Nicotinamide adenine dinucleotide phosphate + TRNA (Glu) in the cytosol. Glutamyl-tRNA reductase (EC 1.2.1.70), encoded by hemA.
- L-Glutamate 1-semialdehyde <=> 5-Amino-4-oxopentanoate in the cytosol. Glutamate-1-semialdehyde aminotransferase (EC 5.4.3.8), encoded by hemL.
- 2 5-Amino-4-oxopentanoate => 2 H2O + H+ + Porphobilinogen in the cytosol. Porphobilinogen synthase (EC 4.2.1.24), encoded by hemB.
- H2O + 4 Porphobilinogen => Hydroxymethylbilane + 4 Ammonium in the cytosol. Hydroxymethylbilane synthase (EC 2.5.1.61, 4.3.1.8), encoded by hemC.
- Hydroxymethylbilane => H2O + Uroporphyrinogen III in the cytosol. Uroporphyrinogen-III synthase (EC 4.2.1.75), encoded by hemD.
- 2 S-Adenosyl-L-methionine + Uroporphyrinogen III => 2 S-Adenosyl-L-homocysteine + Dihydrosirohydrochlorin + H+ in the cytosol. Uroporphyrinogen methyltransferase (EC 2.1.1.107), encoded by cysG.
- Dihydrosirohydrochlorin + Nicotinamide adenine dinucleotide => H+ + Nicotinamide adenine dinucleotide - reduced + Sirohydrochlorin in the cytosol. Sirohydrochlorin dehydrogenase (NAD) (EC 1.3.1.76), encoded by cysG.
- 4 H+ + Uroporphyrinogen III => 4 CO2 + Coproporphyrinogen III in the cytosol. Uroporphyrinogen decarboxylase (uroporphyrinogen III) (EC 4.1.1.37), encoded by hemE.
- Coproporphyrinogen III + 2 H+ + O2 => 2 CO2 + 2 H2O + Protoporphyrinogen IX in the cytosol. Coproporphyrinogen oxidase (O2 required) (EC 1.3.3.3), encoded by hemF.
- 1.5 O2 + Protoporphyrinogen IX => 3 H2O + Protoporphyrin in the cytosol. Protoporphyrinogen oxidase (aerobic) (EC 1.3.3.4), encoded by hemG.
- 3 Fumarate + Protoporphyrinogen IX => Protoporphyrin + 3 Succinate in the cytosol. Protoporphyrinogen oxidase (anaerobic) (EC 1.3.3.4), encoded by hemG.
- 2 S-Adenosyl-L-methionine + Coproporphyrinogen III => 2 CO2 + 2 5'-Deoxyadenosine + 2 L-Methionine + Protoporphyrinogen IX in the cytosol. Oxygen Independent coproporphyrinogen-III oxidase (EC 1.3.98.3, 1.3.99.22), encoded by hemN.
- Reduced glutathione + H2O => Cys Gly + L-Glutamate in the periplasm. Glutathione hydralase (periplasmic) (EC 3.4.19.13), encoded by ggt.
- GTP + H2O => 2-Amino-4-hydroxy-6-(erythro-1,2,3-trihydroxypropyl)dihydropteridine triphosphate + Formate + H+ in the cytosol. GTP cyclohydrolase I (EC 3.5.4.16), encoded by folE.
- 2-Amino-4-hydroxy-6-(erythro-1,2,3-trihydroxypropyl)dihydropteridine triphosphate + H2O => Acetaldehyde + 6-carboxy-5,6,7,8-tetrahydropterin + H+ + Inorganic triphosphate in the cytosol. 6-carboxy-5,6,7,8-tetrahydropterin synthase (EC 4.1.2.50), encoded by queD.
- 6-carboxy-5,6,7,8-tetrahydropterin + H+ => 7-deaza-7-carboxyguanine + Ammonium in the cytosol. 7-deaza-7-carboxyguanine synthase (EC 4.3.99.3), no gene assigned.
- ATP + 7-deaza-7-carboxyguanine + Ammonium => ADP + H2O + H+ + Phosphate + 7-cyano-7-carbaguanine in the cytosol. 7-cyano-7-carbaguanine synthase (EC 6.3.4.20), encoded by queC.
- 3 H+ + 2 Nicotinamide adenine dinucleotide phosphate - reduced + 7-cyano-7-carbaguanine => 2 Nicotinamide adenine dinucleotide phosphate + 7-aminomethyl-7-deazaguanine in the cytosol. 7-cyano-7-deazaguanine reductase (EC 1.7.1.13), encoded by queF.
- 2-Amino-4-hydroxy-6-(erythro-1,2,3-trihydroxypropyl)dihydropteridine triphosphate <=> Dihydromonapterin-triphosphate in the cytosol. Dihydroneopterin triphosphate 2'-epimerase (EC 5.1.99.), encoded by folX.
- 2-Amino-4-hydroxy-6-(erythro-1,2,3-trihydroxypropyl)dihydropteridine triphosphate + H2O => Dihydroneopterin monophosphate + H+ + Diphosphate in the cytosol. Dihydroneopterin triphosphate pyrophosphatase (EC 3.6.1.67), encoded by nudB or mutT.
- Dihydroneopterin monophosphate + H2O => Dihydroneopterin + Phosphate in the cytosol. Dihydroneopterin monophosphate dephosphorylase (EC 3.6.1.-), no gene assigned.
- Dihydroneopterin <=> 6-hydroxymethyl dihydropterin + Glycolaldehyde in the cytosol. Dihydroneopterin aldolase reversible (EC 4.1.2.25), encoded by folB.
- 6-hydroxymethyl dihydropterin + ATP => 6-hydroxymethyl-dihydropterin pyrophosphate + AMP + H+ in the cytosol. 6-hydroxymethyl-dihydropterin pyrophosphokinase (EC 2.7.6.3), encoded by folK.
- Dihydroneopterin <=> Dihydromonapterin in the cytosol. Dihydroneopterin epimerase, encoded by folB.
- Dihydromonapterin + H+ + Nicotinamide adenine dinucleotide phosphate - reduced => Nicotinamide adenine dinucleotide phosphate + Tetrahydromonapterin in the cytosol. Dihydromonapterin reductase, encoded by folM.
- GTP + 3 H2O => 2,5-Diamino-6-(ribosylamino)-4-(3H)-pyrimidinone 5'-phosphate + Formate + 2 H+ + Diphosphate in the cytosol. GTP cyclohydrolase II (25drapp) (EC 3.5.4.25), encoded by ribA.
- 2,5-Diamino-6-(ribosylamino)-4-(3H)-pyrimidinone 5'-phosphate + H2O + H+ => 5-Amino-6-(5'-phosphoribosylamino)uracil + Ammonium in the cytosol. Diaminohydroxyphosphoribosylaminopryrimidine deaminase (25drapp) (EC 3.5.4.26), encoded by ribD.
- 5-Amino-6-(5'-phosphoribosylamino)uracil + H+ + Nicotinamide adenine dinucleotide phosphate - reduced => 5-Amino-6-(5'-phosphoribitylamino)uracil + Nicotinamide adenine dinucleotide phosphate in the cytosol. 5-amino-6-(5-phosphoribosylamino)uracil reductase (EC 1.1.1.193), encoded by ribD.
- 5-Amino-6-(5'-phosphoribitylamino)uracil + H2O => 4-(1-D-Ribitylamino)-5-aminouracil + Phosphate in the cytosol. Pyrimidine phosphatase (EC 3.1.3.104, 3.1.3.-), encoded by ybjI or yigB.
- ATP + GTP => AMP + Guanosine 3'-diphosphate 5'-triphosphate + H+ in the cytosol. GTP diphosphokinase (EC 2.7.6.5), encoded by relA.
- Guanosine 3'-diphosphate 5'-triphosphate + H2O => GTP + Diphosphate in the cytosol. Guanosine 3'-diphosphate 5'-triphosphate 3'-diphosphatase (EC 3.1.7.2), encoded by spoT.
- Guanosine 3'-diphosphate 5'-triphosphate + H2O => H+ + Phosphate + Guanosine 3',5'-bis(diphosphate) in the cytosol. Guanosine-5'-triphosphate,3'-diphosphate diphosphatase (EC 3.6.1.40, 3.6.1.11), encoded by gpp.
- 4-Methyl-5-(2-hydroxyethyl)-thiazole + ATP => 4-Methyl-5-(2-phosphoethyl)-thiazole + ADP + H+ in the cytosol. Hydroxyethylthiazole kinase (EC 2.7.1.50), encoded by thiM.
- 4-Amino-5-hydroxymethyl-2-methylpyrimidine + ATP => 4-Amino-2-methyl-5-phosphomethylpyrimidine + ADP + H+ in the cytosol. Hydroxymethylpyrimidine kinase (ATP) (EC 2.7.1.49), encoded by thiD or pdxK.
- Chorismate => Isochorismate in the cytosol. Isochorismate synthase (EC 5.4.4.2), encoded by entC.
- Chorismate <=> Isochorismate in the cytosol. Isochorismate synthase (EC 5.4.4.2), encoded by menF.
- H2O + Isochorismate => 2,3-Dihydro-2,3-dihydroxybenzoate + Pyruvate in the cytosol. Isochorismatase (EC 3.3.2.1), encoded by entB.
- ATP + Lipoate => Lipoyl-AMP + Diphosphate in the cytosol. Lipoate-ATP adenylate transferase (EC 6.3.1.20, 2.7.7.63), encoded by lplA.
- Lipoyl-AMP => AMP + Lipoate (protein bound) in the cytosol. Lipoyl-adenylate protein ligase, encoded by lplA.
- H+ + Octanoyl-ACP (n-C8:0ACP) => Acyl carrier protein + Octanoate (protein bound) in the cytosol. Lipoyl(octanoyl) transferase, encoded by lipB.
- S-Adenosyl-L-methionine + Malonyl CoA => S-Adenosyl-L-homocysteine + Malonyl-CoA methyl ester in the cytosol. Malonyl-CoA methyltransferase, encoded by bioC.
- H+ + Malonyl-[acyl-carrier protein] + Malonyl-CoA methyl ester => CO2 + Coenzyme A + 3-Oxo-glutaryl-[acyl-carrier protein] methyl ester in the cytosol. 3-Oxo-glutaryl-[ACP] methyl ester synthase, encoded by fabH.
- H+ + Nicotinamide adenine dinucleotide phosphate - reduced + 3-Oxo-glutaryl-[acyl-carrier protein] methyl ester => 3-Hydroxyglutaryl-[acyl-carrier protein] methyl ester + Nicotinamide adenine dinucleotide phosphate in the cytosol. 3-Oxo-glutaryl-[ACP] methyl ester reductase, encoded by fabG.
- 3-Hydroxyglutaryl-[acyl-carrier protein] methyl ester => Enoylglutaryl-[acyl-carrier protein] methyl ester + H2O in the cytosol. 3-Oxo-glutaryl-[ACP] methyl ester dehydratase (EC 4.2.1.59), encoded by fabZ.
- Enoylglutaryl-[acyl-carrier protein] methyl ester + H+ + Nicotinamide adenine dinucleotide phosphate - reduced => Glutaryl-[acyl-carrier protein] methyl ester + Nicotinamide adenine dinucleotide phosphate in the cytosol. Enoylglutaryl-[ACP] methyl ester reductase (EC 1.3.1.10), encoded by fabI.
- Glutaryl-[acyl-carrier protein] methyl ester + H+ + Malonyl-[acyl-carrier protein] => Acyl carrier protein + CO2 + 3-Oxo-pimeloyl-[acyl-carrier protein] methyl ester in the cytosol. 3-Oxo-pimeloyl-[ACP] methyl ester synthase, encoded by fabB.
- H+ + Nicotinamide adenine dinucleotide phosphate - reduced + 3-Oxo-pimeloyl-[acyl-carrier protein] methyl ester => 3-Hydroxypimeloyl-[acyl-carrier protein] methyl ester + Nicotinamide adenine dinucleotide phosphate in the cytosol. 3-Oxo-pimeloyl-[ACP] methyl ester reductase, encoded by fabG.
- 3-Hydroxypimeloyl-[acyl-carrier protein] methyl ester => Enoylpimeloyl-[acyl-carrier protein] methyl ester + H2O in the cytosol. 3-Oxo-pimeloyl-[ACP] methyl ester dehydratase (EC 4.2.1.59), encoded by fabZ.
- Enoylpimeloyl-[acyl-carrier protein] methyl ester + H+ + Nicotinamide adenine dinucleotide phosphate - reduced => Nicotinamide adenine dinucleotide phosphate + Pimeloyl-[acyl-carrier protein] methyl ester in the cytosol. Enoylpimeloyl-[ACP] methyl ester reductase (EC 1.3.1.10), encoded by fabI.
- H2O + Pimeloyl-[acyl-carrier protein] methyl ester => Methanol + Pimeloyl-[acyl-carrier protein] in the cytosol. Pimeloyl-[ACP] methyl ester esterase (EC 3.1.1.85), encoded by bioH.
- 3-Methyl-2-oxobutanoate + H2O + 5,10-Methylenetetrahydrofolate => 2-Dehydropantoate + 5,6,7,8-Tetrahydrofolate in the cytosol. 3-methyl-2-oxobutanoate hydroxymethyltransferase (EC 2.1.2.11), encoded by panB.
- 2-Dehydropantoate + H+ + Nicotinamide adenine dinucleotide phosphate - reduced => Nicotinamide adenine dinucleotide phosphate + (R)-Pantoate in the cytosol. 2-dehydropantoate 2-reductase (EC 1.1.1.169), encoded by panE or ilvC.
- H2O + Nicotinamide adenine dinucleotide => AMP + 2 H+ + NMN in the cytosol. NAD diphosphatase (EC 3.6.1.22, 3.6.1.9), encoded by nudC or ligA.
- ATP + H+ + NMN => Nicotinamide adenine dinucleotide + Diphosphate in the cytosol. Nicotinamide-nucleotide adenylyltransferase (EC 2.7.7.18, 2.7.7.1), encoded by nadR or nadD.
- H2O + NMN => Ammonium + Nicotinate D-ribonucleotide in the cytosol. Nicotinamide-nucleotide amidase (EC 3.5.1.42), encoded by pncC.
- H2O + NMN => H+ + Nicotinamide + Alpha-D-Ribose 5-phosphate in the cytosol. NMN nucleosidase (EC 3.2.2.14), no gene assigned.
- H2O + Nicotinamide => Nicotinate + Ammonium in the cytosol. Nicotinamidase (EC 3.5.1.19), encoded by pncA.
- ATP + Nicotinamide adenine dinucleotide => ADP + H+ + Nicotinamide adenine dinucleotide phosphate in the cytosol. NAD kinase (EC 2.7.1.23), encoded by nadK.
- H2O + Nicotinamide adenine dinucleotide => ADPribose + H+ + Nicotinamide in the cytosol. NAD nucleosidase (EC 3.5.1.-, 3.2.2.5, 3.2.2.6), no gene assigned.
- H2O + Nicotinamide adenine dinucleotide phosphate => Nicotinamide adenine dinucleotide + Phosphate in the cytosol. NADP phosphatase (EC 3.1.3.2, 3.1.3.-, 3.1.3.1), no gene assigned.
- ATP + Deamino-NAD+ + Ammonium => AMP + H+ + Nicotinamide adenine dinucleotide + Diphosphate in the cytosol. NAD synthase (nh3) (EC 6.3.5.1, 6.3.1.5), encoded by nadE.
- ATP + H+ + Octanoate (n-C8:0) => AMP + Octanoate (protein bound) + Diphosphate in the cytosol. Octanoate non-lipoylated apo domain ligase, encoded by lplA.
- ATP + Thiamin => ADP + H+ + Thiamin monophosphate in the cytosol. Thiamine kinase (EC 2.7.1.89), encoded by thiK.
- S-Adenosyl-L-methionine + Nicotinamide adenine dinucleotide phosphate - reduced + L-Tyrosine => P-Cresol + 5'-Deoxyadenosine + Dehydroglycine + H+ + L-Methionine + Nicotinamide adenine dinucleotide phosphate in the cytosol. Tyrosine lyase (EC 4.1.99.19), encoded by thiG.